Drug: Metformin hydrochloride and repaglinide
KEGG drug D10500
Also called: Prandimet (TN)

[Properties]
* Component: Metformin hydrochloride, Repaglinide

[Efficacy]
* Antidiabetic

[Diseases]
* Type 2 diabetes mellitus

[Class]
* Antidiabetic agent
* DG02044  Hypoglycemic agent

[Classification]
* Anatomical Therapeutic Chemical (ATC) classification > A ALIMENTARY TRACT AND METABOLISM > A10 DRUGS USED IN DIABETES > A10B BLOOD GLUCOSE LOWERING DRUGS, EXCL. INSULINS > A10BD Combinations of oral blood glucose lowering drugs > A10BD14 Metformin and repaglinide
* USP drug classification > Blood Glucose Regulators > Antidiabetic Combinations > Metformin Hydrochloride/ Repaglinide
* Drug groups > Antidiabetic agent > DG02044  Hypoglycemic agent

[Comment]
* ATC code: A10BD14

[Cross-references]
* PubChem: 172232593
